BRF2: pathway-derived functional interactions
Reactome functional interaction network. Organism: Homo sapiens.

- BRF2 acts on [expression control] ABL1.
- BRF2 is functionally linked, without direction, to [same complex, shared input] CRCP, POLR1C, POLR1D, POLR2E, POLR2F, POLR2H, POLR2K, POLR2L, POLR3A, POLR3B, POLR3C, POLR3D, POLR3E, POLR3F, POLR3G, POLR3GL, POLR3H, POLR3K, POU2F1, SNAPC1, SNAPC2, SNAPC3, SNAPC4, SNAPC5, ZNF143.
- BRF2 is functionally linked, without direction, to [same complex] BDP1, TBP.